TAOK3 (TAO kinase 3)
Signalling relations curated in SPIKE. Organism: Homo sapiens.

Member of: TAO (family)
Upstream: ATR regulates (effect not stated) TAOK3 by phosphorylation. QIN [Mu 2007, PMID 17478428]
Upstream: ATM regulates (effect not stated) TAOK3 by phosphorylation [Matsuoka 2007, PMID 17525332]
Interacts with: TRAF2 (IP) [PMID 16713569]